MNXR123416: ribonucleoside-diphosphate reductase

Reaction: GDP + a reduced glutaredoxin = dGDP + an oxidized glutaredoxin + H2O
Mass and charge balanced.
EC numbers: 1.17.4.1 (ribonucleoside-diphosphate reductase)

The same reaction in each source database:
- MetaCyc RXN0-748: dGDP + an oxidized NrdH glutaredoxin-like protein + H2O <= GDP + a reduced NrdH glutaredoxin-like protein
